Relations of Homo sapiens CD300A in Comparative Toxicogenomics Database, through Pathway Commons

CD300A is affected by 2,3,7,8-tetrachlorodibenzodioxine [PMID 27913140, 34747641]; 4,4'-sulfonyldiphenol [PMID 33476716]; 4-\{[(5,5,8,8-tetramethyl-5,6,7,8-tetrahydronaphthalen-2-yl)carbonyl]amino\}benzoic acid [PMID 16982809]; Aflatoxin B2 alpha [PMID 30157460]; FREE Fe [PMID 20368581]; Iron [PMID 20368581]; N(alpha)-methyl-L-tryptophan [PMID 31054353]; Rosiglitazone [PMID 16982809]; S-(1,2-dichlorovinyl)-L-cysteine [PMID 35811015]; Tungsten carbide [PMID 18078969]; Vitamin D metabolite [PMID 20368581]; all-trans-retinoic acid [PMID 15498508, 33167477]; benzo[a]pyrene [PMID 27901495, 30157460]; benzo[e]pyrene [PMID 30157460]; calcitriol [PMID 26485663]; cisplatin [PMID 27594783]; cobalt atom [PMID 18078969]; dioxygen [PMID 24236059]; ethyl methanesulfonate [PMID 23649840]; formaldehyde [PMID 23649840]; lipopolysaccharide [PMID 35811015]; methapyrilene [PMID 30157460]; methyl methanesulfonate [PMID 23649840]; methylisothiazolinone [PMID 31629900]; nickel atom [PMID 25583101].
CD300A is affected by tamibarotene [PMID 15498508]; triclosan [PMID 30510588]; valproic acid [PMID 29154799].